carnitine O-acetyltransferase (EC 2.3.1.7): catalytic mechanism

Carnitine acetyltransferase (CrAT) belongs to the family of choline/carnitine acyltransferases, which catalyse the exchange between acyl-CoA and acylcarnitine (likewise with choline). The enzymes of this family are classified based on their substrate selectivity. CrAT prefers short-chain fatty acids. CrAT maybe involved in the transport of acetyl-CoA across intercellular membranes, in maintaining the acetyl-CoA:CoA balance and in the excretion of excess or harmful acyl molecules as acylcarnitines. Inherited deficiency of CrAT activity can lead to serious neurological and heart problems, and patients suffering from Alzhiemer's disease also have reduced CrAT activity.
Reference protein: Carnitine O-acetyltransferase, Crat (P47934) of Mus musculus (Mouse)
Reaction: acetyl-CoA(4-) (CHEBI:57288) + (R)-carnitine (CHEBI:16347) => O-acetyl-L-carnitine (CHEBI:57589) + coenzyme A(4-) (CHEBI:57287)

Catalytic residues:
- Tyr107 (Tyr107 in PDB 1ndi chain A, CATH 3.30.559.70): steric role
- Pro120 (Pro120 in PDB 1ndi chain A, CATH 3.30.559.70): steric role
- His343 (His343 in PDB 1ndi chain A, CATH 3.30.559.70): hydrogen bond acceptor, proton acceptor, proton donor
- Ser554 (Ser554 in PDB 1ndi chain A, CATH 3.30.559.40): electrostatic stabiliser, hydrogen bond donor

Mechanism proposal 1 (rating 3 of 3): His343 acts as a general base to deprotonate the 3-hydroxyl group of the carnitine or the thiol group of CoA, depending on what is being acetylated. The activated hydroxyl or thiol group acts as a nucleophile to attack the carbonyl carbon in acyl-CoA or acylcarnitine. The oxyanion intermediate (with a negatively charged oxygen atom) is stabilised by Ser554, apart of the STS motif, which forms the oxyanion hole. The reaction mechanism also has the carnitine trimethylammonium group lowering the pKa around the attacking hydroxyl and also stabilising the oxyanion intermediate, an example of substrate-assisted catalysis. The same mechanism occurs with Choline O-Acetyltransferase
Step 1. His343 deprotonates the 3'OH on carnitine.
Step 2. Activated 3'OH then performs a nucleophilic attack on acetyl-CoA to form a tetrahedral intermediate.
Step 3. Tetrahedral intermediate collapses.
Step 4. Co-A is reprotonated by His343.
Chemical components: bimolecular nucleophilic addition, intermediate terminated, overall product formed, native state of enzyme regenerated, unimolecular elimination by the conjugate base, overall reactant used, intermediate formation, proton transfer
References: Crystal Structure of Carnitine Acetyltransferase and Implications for the Catalytic Mechanism and Fatty Acid Transport (PMID:12526798); Structure and function of carnitine acyltransferases. (PMID:15591000); Crystal structures of murine carnitine acetyltransferase in ternary complexes with its substrates. (PMID:16870616); Choline acetyltransferase structure reveals distribution of mutations that cause motor disorders (PMID:15131697); Substrate binding and catalytic mechanism of human choline acetyltransferase. (PMID:17144655)
